Renal consequences of the novel coronavirus disease 2019 (COVID-19) and hydrogen sulfide as a potential therapy
Renal consequences of the novel coronavirus disease 2019 (COVID-19) and hydrogen sulfide as a potential therapy. George J. Dugbartey, et al. Nitric Oxide. 2022 Mar 1;120:16-25. PMC8755416, F2

Possible mechanism of action of H2S against SARS-CoV-2. Administration of H2S donors may increase endogenous production of H2S by cystathionine β-synthase (CBS), cystathionine γ-lyase (CSE), 3-mecaptopyruvate sulfurtransferase (3-MST) and d-amino acid oxidase (DAO) and may also activate non-enzymatic pathway. H2S interacts with angiotensin-converting enzyme 2 (ACE2) and TMPRSS2 (not shown) and may block the binding of SARS-CoV-2 to these host cell proteins, thereby inhibiting entry of the virus into the host cell. H2S may also alter SARS-CoV-2 membrane and inhibits its gene transcription including inhibiting the activation of nuclear factor-kappaB (NF-κB). In addition, H2S may activate antioxidant pathway, leading to increased levels of antioxidant enzymes such as glutathione (GSH), nuclear factor-erythroid factor 2-related factor 2 (Nrf2) and superoxide dismutase (SOD), and suppressing overproduction of reactive oxygen species (ROS). Furthermore, H2S may inhibit pro-inflammatory pathway, resulting in reduced production of pro-inflammatory mediators such as interleukin-1beta (IL-1β), IL-6, tumor necrosis factor-alpha (TNF-α), interferon-gamma (IFN-γ) and intercellular adhesion molecule-1 (ICAM-1) while activating anti-inflammatory pathway which increases production of IL-10.

Possible Homo sapiens genes, matched automatically to the figure's text: CBS, DAO, ACE2, IL1B, ICAM1
